Organism: Methanocaldococcus jannaschii (strain ATCC 43067 / DSM 2661 / JAL-1 / JCM 10045 / NBRC 100440) (Methanococcus jannaschii)

Member: Thiamine thiazole synthase, gene thi4 (MJ0601), UniProt Q58018, EC 2.4.2.59
  hydrogen sulfide + glycine + NAD(+) = ADP-5-ethyl-4-methylthiazole-2-carboxylate + nicotinamide + 3 H2O + H(+) [RHEA:55704] PMID:26919468, PMID:26928142
  Cofactors: Fe(2+)
  Evidence for the pathway: curator inference (PMID:26928142)
Member: Phosphomethylpyrimidine synthase, gene thiC (MJ1026), UniProt Q58432, EC 4.1.99.17
  5-amino-1-(5-phospho-beta-D-ribosyl)imidazole + S-adenosyl-L-methionine = 4-amino-2-methyl-5-(phosphooxymethyl)pyrimidine + CO + 5'-deoxyadenosine + formate + L-methionine + 3 H(+) [RHEA:24840]
  Cofactors: [4Fe-4S] cluster
  Function: Catalyzes the synthesis of the hydroxymethylpyrimidine phosphate (HMP-P) moiety of thiamine from aminoimidazole ribotide (AIR) in a radical S-adenosyl-L-methionine (SAM)-dependent reaction.
  Evidence for the pathway: by sequence model
Member: Probable tRNA sulfurtransferase, gene thiI (MJ0931), UniProt Q58341, EC 2.8.1.4
  [ThiI sulfur-carrier protein]-S-sulfanyl-L-cysteine + a uridine in tRNA + 2 reduced [2Fe-2S]-[ferredoxin] + ATP + H(+) = [ThiI sulfur-carrier protein]-L-cysteine + a 4-thiouridine in tRNA + 2 oxidized [2Fe-2S]-[ferredoxin] + AMP + diphosphate [RHEA:24176]
  [ThiS sulfur-carrier protein]-C-terminal Gly-Gly-AMP + S-sulfanyl-L-cysteinyl-[cysteine desulfurase] + AH2 = [ThiS sulfur-carrier protein]-C-terminal-Gly-aminoethanethioate + L-cysteinyl-[cysteine desulfurase] + A + AMP + 2 H(+) [RHEA:43340]
  Location: Cytoplasm
  Evidence for the pathway: by sequence model

Sub-pathway: 4-amino-2-methyl-5-diphosphomethylpyrimidine from 5-amino-1-(5-phospho-D-ribosyl)imidazole
Member: Bifunctional thiamine biosynthesis protein ThiDN, gene thiDN (MJ0236), UniProt Q57688, EC 2.7.1.49, 2.7.4.7, 2.5.1.3
  4-amino-5-hydroxymethyl-2-methylpyrimidine + ATP = 4-amino-2-methyl-5-(phosphooxymethyl)pyrimidine + ADP + H(+) [RHEA:23096]
  4-amino-2-methyl-5-(phosphooxymethyl)pyrimidine + ATP = 4-amino-2-methyl-5-(diphosphooxymethyl)pyrimidine + ADP [RHEA:19893]
  2-[(2R,5Z)-2-carboxy-4-methylthiazol-5(2H)-ylidene]ethyl phosphate + 4-amino-2-methyl-5-(diphosphooxymethyl)pyrimidine + 2 H(+) = thiamine phosphate + CO2 + diphosphate [RHEA:47844]
  2-(2-carboxy-4-methylthiazol-5-yl)ethyl phosphate + 4-amino-2-methyl-5-(diphosphooxymethyl)pyrimidine + 2 H(+) = thiamine phosphate + CO2 + diphosphate [RHEA:47848]
  4-methyl-5-(2-phosphooxyethyl)-thiazole + 4-amino-2-methyl-5-(diphosphooxymethyl)pyrimidine + H(+) = thiamine phosphate + diphosphate [RHEA:22328]

Sub-pathway: thiamine phosphate from 4-amino-2-methyl-5-diphosphomethylpyrimidine and 4-methyl-5-(2-phosphoethyl)-thiazole
Step 1 of 1: Bifunctional thiamine biosynthesis protein ThiDN, gene thiDN (MJ0236), UniProt Q57688, EC 2.7.1.49, 2.7.4.7, 2.5.1.3
  4-amino-5-hydroxymethyl-2-methylpyrimidine + ATP = 4-amino-2-methyl-5-(phosphooxymethyl)pyrimidine + ADP + H(+) [RHEA:23096]
  4-amino-2-methyl-5-(phosphooxymethyl)pyrimidine + ATP = 4-amino-2-methyl-5-(diphosphooxymethyl)pyrimidine + ADP [RHEA:19893]
  2-[(2R,5Z)-2-carboxy-4-methylthiazol-5(2H)-ylidene]ethyl phosphate + 4-amino-2-methyl-5-(diphosphooxymethyl)pyrimidine + 2 H(+) = thiamine phosphate + CO2 + diphosphate [RHEA:47844]
  2-(2-carboxy-4-methylthiazol-5-yl)ethyl phosphate + 4-amino-2-methyl-5-(diphosphooxymethyl)pyrimidine + 2 H(+) = thiamine phosphate + CO2 + diphosphate [RHEA:47848]
  4-methyl-5-(2-phosphooxyethyl)-thiazole + 4-amino-2-methyl-5-(diphosphooxymethyl)pyrimidine + H(+) = thiamine phosphate + diphosphate [RHEA:22328]

Sub-pathway: thiamine diphosphate from thiamine phosphate
Step 1 of 1: Thiamine-monophosphate kinase, gene thiL (MJ0028), UniProt Q60337, EC 2.7.4.16
  thiamine phosphate + ATP = thiamine diphosphate + ADP [RHEA:15913]
  Function: Catalyzes the ATP-dependent phosphorylation of thiamine-monophosphate (TMP) to form thiamine-pyrophosphate (TPP), the active form of vitamin B1.
  Evidence for the pathway: by sequence model

Pathway: thiamine diphosphate biosynthesis (cofactor biosynthesis) in Methanocaldococcus jannaschii (strain ATCC 43067 / DSM 2661 / JAL-1 / JCM 10045 / NBRC 100440) (Methanococcus jannaschii).
